Ortholog: Kayvirus endonuclease
KEGG ortholog K27439
